Relations of Homo sapiens PHGDH in PathBank, through Pathway Commons
Pathway Commons derived these pairs by rule from the database's reactions. Any PMIDs belong to those reactions, and may not test the pair.

PHGDH catalyses a step that follows the step catalysed by BPGM [PMID 254224, 10713460, 11751922, 15949708, 17052986, 21045285 and 2 more]; PGAM1 [PMID 254224, 2543188, 10713460, 11751922, 15949708, 17052986 and 2 more]; PGAM2 [PMID 2543188, 11751922]; PGM2L1 [PMID 11751922, 17804405, 18927083, 19235232].
PHGDH catalyses a step that precedes the step catalysed by BPGM; PANK1; PGAM1; PGAM2; PGK1.